Pathway figure: Integrated analysis of transcriptional and metabolic changes
Paper: Sulfur Metabolites Play Key System-Level Roles in Modulating Denitrification. Anne E. Otwell, et al. mSystems. 2021 Jan-Feb;6(1):e01025-20. PMC7883540, F4

Caption: Integrated analysis of transcriptional and metabolic changes. Expression profiles for each condition are displayed as a heat map for genes predicted to be involved in nitrate reduction (A), branched-chain amino acid biosynthesis (B), acetate utilization (C), and glycerol-3-phosphate coupled nitrate reduction (D). In each panel, the expression level normalized by Z-score is displayed. In each heat map, rows are genes associated with the pathway step (integer numbers note individual enzymes, while decimals indicate subunits), and columns are condition time points. Nt, no treatment control; Cys, cysteine treatment; Sulf, sulfide treatment. Additionally, for specific metabolites for which the absolute concentration was quantified (e.g., amino acids) or for which a metabolomic feature was associated, the Z-score of the metabolite abundance (or relative abundance) is displayed. The metabolomic feature number is indicated for metabolites with putative identification. Error bars represent the standard deviations from biological replicates (n ≥ 3).
